Tent5a (MGI:MGI:2670964)
GO-CAM causal activity model. Organism: Mus musculus.

Annotated activities:
- Tent5a acts causally upstream of or within response to bacterium [expression pattern: PMID 23012479]